EC 4.6.1.2: guanylate cyclase (BRENDA) (part 11 of 20)
Reaction: GTP = 3',5'-cyclic GMP + diphosphate

Specific activity (continued):
- 5.6 µmol/min/mg (Fe(II)-unligated Gyc-88E(1-597)); Drosophila melanogaster [Huang 2007]
- 70-110 µmol/min/mg; Arbacia punctulata [Ramarao 1991]
- 8.5 µmol/min/mg (with Mn2+); Bos taurus [Gerzer 1981]
- 83.1 µmol/min/mg; Arbacia punctulata [Ramarao 1988]
- 9.1 µmol/min/mg (in the presence of 0.1 mM N-(beta-D-glucopyranosyl-N2-acetyl-S-nitroso-D,L-penicillaminamide)); Rattus norvegicus [Lamothe 2004]

Function:
- only the ferrous heme-containing sGCalphabeta heterodimer can respond to NO to catalyze cGMP formation; Mammalia [Stuehr 2021]
- malfunction (guanyl cyclase-C-knockout mice exhibit hyperactivity and attention deficits); Mus musculus [Gong 2011]
- malfunction (guanylyl cyclase-A-deficient mice show cardiac hypertrophy); Mus musculus [Li 2009]
- malfunction (heme oxidation may be an important mechanism of sGC inactivation. Heme loss is also widely invoked to explain the accumulation of inactive sGC. Consecutive Hsp90 association and dissociation events prevent the formation of heme-free nonfunctional sGC heterodimers, while simultaneously ensuring that heme-replete and functional sGC heterodimers form in cells. Enzyme sGC inactivation and recovery mechanisms, overview); Mammalia [Stuehr 2021]
- malfunction (inhibition of soluble guanylyl cyclase reduces vascular endothelial growth factor-induced angiogenesis and permeability); Homo sapiens [Morbidelli 2010]
- physiological function (activation of sGC is involved in the nitric oxide-induced increases in outflow facility of the eye); Sus scrofa [Ellis 2008]
- physiological function (endoplasmic reticulum-mediated glycosylation is required for the formation of an active catalytic domain, and mutations that inhibit this process cause dwarfism); Homo sapiens [Dickey 2016]
- physiological function (guanyl cyclase-C activation potentiates the excitatory responses mediated by glutamate and acetylcholine receptors via the activity of GMP-dependent protein kinase); Mus musculus [Gong 2011]
- physiological function (guanylate cyclase plays a role in migration of A-549 cells); Homo sapiens [Punathil 2008]
- physiological function (guanylyl cyclase-A inhibits angiotensin II type 2 receptor-mediated pro-hypertrophic signaling in the heart); Mus musculus [Li 2009]
- physiological function (in the presence of activators BAY 58-2667 (cinaciguat) and BAY 60-2770, protein levels of isoforms alpha1/beta1 and alpha2/beta1 overexpressed in Sf9 cells decrease. The activator drugs stably insert into the enzyme during protein biosynthesis independent of the heme redox state); Homo sapiens [Soemmer 2018]
- physiological function (isozyme RetGC1 is absolutely required for cone function and survival); Mus musculus [Peshenko 2011]
- physiological function (nitric oxide sensitive guanylyl cyclase is the major physiological receptor for nitric oxide throughout the cardiovascular and central nervous system); Rattus norvegicus [Haase 2010]
- physiological function (overexpression of soluble guanylate cyclase in melanocytes results in decreased expression of key melanogenic genes including microphthalmia transcription factor, tyrosinase, tyrosinase related protein 1, and tyrosinase related protein 2, both at mRNA and protein level. The melanocytes are capable of producing cGMP and cAMP); Ovis aries [Yang 2016]
- physiological function (particulate guanylate cyclase is a physiologically relevant source of cGMP in Malpighian tubules); Rhyacophila dorsalis [Secca 2011]
- physiological function (red blood cells carry a catalytically active alpha1beta1-guanylate cyclase isoform 1, as well as phopshodiesterase PDE5 and protein kinase PKG. Specific cyclase stimulation by NO + BAY 41-2272 increases intracellular cGMP-levels up to 1000fold with concomitant activation of the canonical PKG/VASP-signaling pathway. This response to NO is blunted in subunit alpha1-cyclase knockout red blood cells, but fully preserved in alpha2-guanylate cyclase KO cells); Homo sapiens [Cortese-Krott 2018]
- physiological function (soluble guanylate cyclase (sGC) is a heme-containing heterodimeric enzyme that generates many molecules of cGMP in response to its ligand nitric oxide (NO). sGC thereby acts as an amplifier in NO-driven biological signaling cascades. sGC helps regulate the cardiovascular, neuronal, and gastrointestinal systems through its cGMP production. Enzyme regulation mechanism, overview. sGC activator compounds like BAY 60 can bind within immature apo-sGCbeta1 and drive maturation to the sGC heterodimer independent of Hsp90, GAPDH, or heme. Apo-sGCbeta interacts with Hsp90 and sGCalpha on a mutually exclusive basis. This allows cells to maximize formation of heme-containing functional sGC heterodimers while minimizing formation of heme-free nonfunctional sGC heterodimers); Mammalia [Stuehr 2021]
- physiological function (soluble guanylate cyclase is an NO-sensing hemoprotein that serves as a nitric oxide receptor in nitric oxide-mediated signaling pathways); Bos taurus [Makino 2011]
- physiological function (soluble guanylate cyclase lowers intracellular Ca2+ concentration in response to nitric oxide, inducing vasodilationand is inhibited by high intracellular Ca2+ concentration, providing a fine balance between signals for vasodilation and vasoconstriction); Homo sapiens [Ramanathan 2011]
- physiological function (soluble guanylyl cyclase beta-3 subunit is an oxygen receptor); Lymnaea stagnalis [Ribeiro 2010]
- physiological function (soluble guanylyl cyclase mediates the angiogenic and permeability-promoting activities of vascular endothelial growth factor. Soluble guanylyl cyclase is a downstream effector of vascular endothelial growth factor-triggered responses); Homo sapiens [Morbidelli 2010]

Expression:
- addition of GTP/Mn2+ reveals the cyclase domain to be constitutively active; Catenaria anguillulae [Scheib 2018]
- down-regulated (pre-treatment of sGC with Tween-20 (0.5%), followed by filtration to remove the detergent, decreases the effectiveness of nitric oxide for activating cGMP synthesis by 73%); Bos taurus [James 2009]
- up-regulated (addition of GTP/Mn2+ reveals the cyclase domain to be constitutively active); Blastocladiella emersonii [Scheib 2018]

Localisation:
- CsGC-YO1 is restricted to the peripheral margins of cells, and is not present in cytoplasm or nuclei; Callinectes sapidus [Zheng 2008]
- no enzyme activity in cytoplasm or nuclei; Callinectes sapidus [Zheng 2008]
- protein is additionally localized to intercellular substance of upper hair papilla in hair follicles of white sheep skin and intercellular substance of lower hair bulb and outer root sheath cells in hair follicles of black sheep skin; Ovis aries [Yang 2016]
- soluble particle-bound; Canis lupus familiaris [Martin 2007]
- subcellular localization; Ipomoea nil [Szmidt-Jaworska 2008]
- basolateral plasma membrane; Rattus norvegicus [De Jonge 1975]
- brush border; Rattus norvegicus [De Jonge 1975]
- cilium; Tetrahymena thermophila [Bartholomew 2008]
- cytoplasm; Rattus norvegicus, Ovis aries [Coffey 2008, Yang 2016]
- cytoplasm (content of alpha2-subunit in Purkinje cell somata is low); Macaca mulatta, Macaca fascicularis, Callithrix jacchus [Bidmon 2006]
- cytoplasmic membrane; Tetrahymena pyriformis, Bos taurus [Nagao 1987, Kaever 1984]
- cytosol; Dictyostelium discoideum, Leishmania donovani, Rattus norvegicus, Mus musculus, Oryctolagus cuniculus, Cricetinae, Didelphis albiventris, Bos taurus, Ipomoea nil [Veltman 2004, Karmakar 2006, Hodson 2006, Oppermann 2008, Sayed 2008, Matsuda 2008, Maron 2009, Szmidt-Jaworska 2008, Mathis 2008]
- membrane; Bos taurus, Homo sapiens, Dictyostelium discoideum, Rattus norvegicus, Oryctolagus cuniculus, Mus musculus, Danio rerio, Rhyacophila dorsalis, Blastocladiella emersonii [Borges 2001, Vijayachandra 2000, Hwang 2003, Roelofs 2002, Rambotti 2002, Duda 2008, Mueller 2006, Alfonzo 2006, Tian 2008, Schreier 2008, Lin 2008, Peshenko 2008, Makino 2008, Behnen 2009, Snook 2008, Sun 2009, Peshenko 2011, Secca 2011, Gong 2011, Arshad 2013, Scheib 2018]
- membrane (CsGC-YO1 is a membrane-associated protein); Callinectes sapidus [Zheng 2008]
- membrane (GC-A is a single transmembrane spanning protein); Mus musculus [Duda 2009]
- membrane (GC-C); Sus scrofa [Lauber 2009]
- membrane (alpha2-subunit, in Purkinje cell somata); Macaca mulatta, Macaca fascicularis, Callithrix jacchus [Bidmon 2006]
- membrane (at the apical membrane GCA and GCC both present, at the basolateral membrane only GCA present, GCC is delivered directly to the apical membrane); Rattus norvegicus [Hodson 2006]
- membrane (glomerular and papillary membranes); Rattus norvegicus [Woodard 2006]
- membrane (guanylate cyclase C is a transmembrane enzyme); Mus musculus [Garin-Laflam 2009]
- membrane (membrane-bound guanylate cyclase); Patiria pectinifera, Asterias amurensis, Asterias forbesi [Nakachi 2008]
- membrane (retGC is a transmembrane protein localized in the outer segment); Mus musculus, Bos taurus, Homo sapiens [Rosenzweig 2009]
- membrane (rod outer segment membrane); Homo sapiens [Jankowska 2008]
- membrane (the N-terminus is positioned intracellularly); Catenaria anguillulae [Scheib 2018]
- membrane (three membrane-bound sensory guanylate cyclases in retina); Danio rerio [Raetscho 2009]
- membrane (transmembrane isozyme GC-A); Mus musculus [Hartmann 2008]
- neurite; Homo sapiens [Lee 2009]
- nucleus (nuclear localization of the soluble guanylate cyclase in alveolar macrophages in nucleoplasm); Rattus norvegicus [Coffey 2008]
- particle-bound; Tetrahymena pyriformis, Bos taurus, Arbacia punctulata, Rattus norvegicus, Mus musculus, Lithobates catesbeianus, Rhinella marina, Ambystoma tigrinum [Nagao 1987, Kaever 1984, Radany 1983, Gorczyca 1994, Spruill 1979, Fleischman 1979, Krishnan 1978, Craven 1976, Garbers 1976, Durham 1976, Neer 1975, De Jonge 1975, Chrisman 1975, Hakki 1990, Hayashi 1991, Koch 1991, Wolbring 1999, Hakki 1993, Ivanova 1990, Bocanera 1999, Aparicio 1995, Grabow 1996, Koutalos 1995, Horio 1991, Chang 1990]
- particle-bound; further papers [Waldman 1991, Ramarao 1991]
- photoreceptor outer segment; Bos taurus, Homo sapiens [Hwang 2003, Jankowska 2008]
- photoreceptor outer segment membrane (rod outer segment membrane); Bos taurus, Lithobates catesbeianus, Rhinella marina, Ambystoma tigrinum [Gorczyca 1994, Krishnan 1978, Hakki 1990, Hayashi 1991, Koch 1991, Wolbring 1999, Aparicio 1995, Koutalos 1995, Horio 1991]
- plasma membrane; Mus musculus, Homo sapiens, Rattus norvegicus [Kumar 2009, Kuhn 2009, Shpakov 2010, Dickey 2016]
- plasma membrane (membrane guanylyl cyclase receptor isozyme GC-A); Homo sapiens [Kuhn 2009]
- plasma membrane (membrane guanylyl cyclase receptor isozyme GC-B); Homo sapiens [Kuhn 2009]
- plasma membrane (membrane guanylyl cyclase receptor isozyme GC-C); Homo sapiens [Kuhn 2009]
- plasma membrane (membrane guanylyl cyclase receptor isozymes GC-D, GC-E, to GC-G); Homo sapiens [Kuhn 2009]
- plasma membrane (overlying the acrosome and midpiece of the flagellum in mature sperm); Mus musculus [Huang 2006]
- plasma membrane (several membrane guanylyl cyclase receptor isozymes, GC-A to GC-G); Mus musculus [Kuhn 2009]
- protoplast; Arabidopsis thaliana [Kwezi 2011]
- soluble; Bos taurus, Rattus norvegicus, Mus musculus, Escherichia coli, Homo sapiens, Manduca sexta, Dictyostelium sp., Sus scrofa, Cavia porcellus, Oryctolagus cuniculus, Canis lupus familiaris, Ovis aries, Mustela putorius furo, Mammalia [Kaever 1984, Ohlstein 1982, Gerzer 1981, Zwiller 1981, Spruill 1979, Braughler 1979, Garbers 1979, Tsai 1978, Nakane 1978, Craven 1976, Durham 1976, Neer 1975, Macchia 1975, Boehme 1974, Chrisman 1975, Russwurm 1998, Hoenicka 1999, Serfass 1998, Mayer 1995, Nighorn 1999, Bruene 1990, Bocanera 1999, Stone 1994, Li 1998, Chhajlani 1989]

References:
[Ramarao 1988] Ramarao, C.S.; Garbers, D.L. Purification and properties of the phosphorylated form of guanylate cyclase (1988), J. Biol. Chem., 263, 1524-1529.
[Nagao 1987] Nagao,S.; Nozawa, Y. Properties of digitonin-solubilized calmodulin-dependent guanylate cyclase from the plasma membranes of Tetrahymena pyriformis NT-1 cells (1987), Arch. Biochem. Biophys., 252, 179-187.
[Kaever 1984] Kaever, V.; Szamel, M.; Goppelt, M.; Resch, K. Characterization and subcellular localization of nucleotide cyclases in calf thymus lymphocytes (1984), Biochim. Biophys. Acta, 776, 133-143.
[Radany 1983] Radany, E.W.; Gerzer, R.; Garbers, D.L. Purification and characterization of particulate guanylate cyclase from sea urchin spermatozoa (1983), J. Biol. Chem., 258, 8346-8351.
[Ohlstein 1982] Ohlstein, E.H.; Wood, K.S.; Ignarro, L.J. Purification and properties of heme-deficient hepatic soluble guanylate cyclase: effects of heme and other factors on enzyme activation by NO, NO-heme, and protoporphyrin IX (1982), Arch. Biochem. Biophys., 218, 187-198.
[Gorczyca 1994] Gorczyca, W.A.; VanHooser, J.P.; Palczewski, K. Nucleotide inhibitors and activators of retinal guanylyl cyclase (1994), Biochemistry, 33, 3217-3222.
[Gerzer 1981] Gerzer, R.; Hofmann, F.; Schultz, G. Purification of a soluble, sodium-nitroprusside-stimulated guanylate cyclase from bovine lung (1981), Eur. J. Biochem., 116, 479-486.
[Zwiller 1981] Zwiller, J.; Basset, P.; Mandel, P. Rat brain guanylate cyclase. Purification, amphiphilic properties and immunological characterization (1981), Biochim. Biophys. Acta, 658, 64-75.
[Spruill 1979] Spruill, W.A.; Steiner, A.L.; Earp, H.S. Characterization of rat testicular guanylate cyclase during development (1979), Biochim. Biophys. Acta, 587, 484-494.
[Fleischman 1979] Fleischman, D.; Denisevich, M. Guanylate cyclase of isolated bovine retinal rod axonemes (1979), Biochemistry, 18, 5060-5066.
[Braughler 1979] Braughler, J.M.; Mittal, C.K.; Murad, F. Purification of soluble guanylate cyclase from rat liver (1979), Proc. Natl. Acad. Sci. USA, 76, 219-222.
[Garbers 1979] Garbers, D.L. Purification of soluble guanylate cyclase from rat lung (1979), J. Biol. Chem., 254, 240-243.
[Tsai 1978] Tsai, S.C.; Manganiello, V.C.; Vaughan, M. Purification of guanylate cyclase from rat liver supernatant (1978), J. Biol. Chem., 253, 8452-8457.
[Nakane 1978] Nakane, M.; Deguchi, T. Purification and properties of guanylate cyclase from the synaptosomal soluble fraction of rat brain (1978), Biochim. Biophys. Acta, 525, 275-285.
[Krishnan 1978] Krishnan, N.; Fletcher, R.T.; Chader, G.J.; Krishna, G. Characterization of guanylate cyclase of rod outer segments of the bovine retina (1978), Biochim. Biophys. Acta, 523, 506-515.
[Craven 1976] Craven, P.A.; DeRubertis, F.R. Properties and subcellular distribution of guanylate cyclase activity in rat renal medulla: correlation with tissue content of guanosine 3 ,5 -monophosphate (1976), Biochemistry, 15, 5131-5137.
[Garbers 1976] Garbers, D.L. Sea urchin sperm guanylate cyclase. Purification and loss of cooperativity (1976), J. Biol. Chem., 251, 4071-4077.
[Durham 1976] Durham, J.P. Guanylate cyclase: assay and properties of the particulate and supernatant enzymes in mouse parotid (1976), Eur. J. Biochem., 61, 535-544.
[Neer 1975] Neer, E.J.; Sukiennnik, E.A. Guanylate cyclase from the rat renal medulla. Physical properties and comparison with adenylate cyclase (1975), J. Biol. Chem., 250, 7905-7909.
[Macchia 1975] Macchia, V.; Varrone, S.; Weissbach, H.; Miller, D.L.; Pastan, I. Guanylate cyclase in Escherichia coli. Purification and properties (1975), J. Biol. Chem., 250, 6214-6217.
[De Jonge 1975] De Jonge, H.R. Properties of guanylate cyclase and levels of cyclic GMP in rat small intestinal villous and crypt cells (1975), FEBS Lett., 55, 143-152.
[Boehme 1974] Boehme, E.; Jung, R.; Mechler, I. Guanylate cyclase in human platelets (1974), Methods Enzymol., 38C, 199-202.
[Chrisman 1975] Chrisman, T.D.; Garbers, D.L.; Parks, M.A.; Hardman, J.G. Characterization of particulate and soluble guanylate cyclases from rat lung (1975), J. Biol. Chem., 250, 374-381.
[Hakki 1990] Hakki, S.; Sitaramayya, A. Guanylate cyclase from bovine rod outer segments: solubilization, partial purification, and regulation by inorganic pyrophosphate (1990), Biochemistry, 29, 1088-1094.
[Russwurm 1998] Russwurm, M.; Behrends, S.; Harteneck, C.; Koesling, D. Functional properties of a naturally occurring isoform of soluble guanylyl cyclase (1998), Biochem. J., 335, 125-130.
[Hoenicka 1999] Hoenicka, M.; Becker, E.M.; Apeler, H.; Sirichoke, T.; Schroeder, H.; Gerzer, R.; Stasch, J.P. Purified soluble guanylyl cyclase expressed in a baculovirus/Sf9 system: stimulation by YC-1, nitric oxide, and carbon monoxide (1999), J. Mol. Med., 77, 14-23.
[Serfass 1998] Serfass, L.; Burstyn, J.N. Effect of heme oxygenase inhibitors on soluble guanylyl cyclase activity (1998), Arch. Biochem. Biophys., 359, 8-16.
[Mayer 1995] Mayer, B.; Schrammel, A.; Klatt, P.; Koesling, D.; Schmidt, K. Peroxynitrite-induced accumulation of cyclic GMP in endothelial cells and stimulation of purified soluble guanylyl cyclase (1995), J. Biol. Chem., 29, 17355-17360.
[Nighorn 1999] Nighorn, A.; Byrnes, K.A.; Morton, D.B. Identification and characterization of a novel beta subunit of soluble guanylyl cyclase that is active in the absence of a second subunit and is relatively insensitive to nitric oxide (1999), J. Biol. Chem., 274, 2525-2531.
[Hayashi 1991] Hayashi, F.; Yamazaki, A. Polymorphism in purified guanylate cyclase from vertebrate rod photoreceptors (1991), Proc. Natl. Acad. Sci. USA, 88, 4746-4750.
[Koch 1991] Koch, K.W. Purification and identification of photoreceptor guanylate cyclase (1991), J. Biol. Chem., 266, 8634-8637.
[Bruene 1990] Bruene, B.; Schmidt, K.U.; Ullrich, V. Activation of soluble guanylate cyclase by carbon monoxide and inhibition by superoxide anion (1990), Eur. J. Biochem., 192, 683-688.
[Wolbring 1999] Wolbring, G.; Baehr, W.; Palczewski, K.; Schnetkamp, P.P. Light inhibition of bovine retinal rod guanylyl cyclase mediated by beta gamma-transducin (1999), Biochemistry, 38, 2611-2616.
[Hakki 1993] Hakki, S.; Crane, M.; Hugues, M.; O'Hanley, P.; Waldman, S.A. Solubilization and characterization of functionally coupled Escherichia coli heat-stable toxin receptors and particulate guanylate cyclase associated with the cytoskeleton compartment of intestinal membranes (1993), Int. J. Biochem., 25, 557-566.
[Ivanova 1990] Ivanova, K.; Heim, J.M.; Gerzer, R. Kinetic characterization of atrial natriuretic factor-sensitive particulate guanylate cyclase (1990), Eur. J. Pharmacol., 189, 317-326.
[Bocanera 1999] Bocanera, L.V.; Martinetto, H.; Flawia, M.M.; Pisarev, M.A. Partial characterization of guanylyl cyclase activity in calf thyroid (1999), Endocr. Res., 25, 215-228.
[Stone 1994] Stone, J.R.; Marletta, M.A. Soluble guanylate cyclase from bovine lung: activation with nitric oxide and carbon monoxide and spectral characterization of the ferrous and ferric states (1994), Biochemistry, 33, 5636-5640.
[Aparicio 1995] Aparicio, J.G.; Applebury, M.L. The bovine photoreceptor outer segment guanylate cyclase: purification, kinetic properties, and molecular size (1995), Protein Expr. Purif., 6, 501-511.
[Grabow 1996] Grabow, M.; Chakraborty, G.; Ledeen, R.W. Characterization of guanylyl cyclase in purified myelin (1996), Neurochem. Res., 21, 457-462.
[Li 1998] Li, P.L.; Jin, M.W.; Campbell, W.B. Effect of selective inhibition of soluble guanylyl cyclase on the K(Ca) channel activity in coronary artery smooth muscle (1998), Hypertension, 31, 303-308.
[Chhajlani 1989] Chhajlani, V.; Axelsson, K.; Ahlner, J.; Wikberg, J.E.S. Purification of soluble guanylate cyclase enzyme from human platelets (1989), Biochem. Int., 19, 1039-1044.
[Koutalos 1995] Koutalos, Y.; Nakatani, K.; Tamura, T.; Yau, K.W. Characterization of guanylate cyclase activity in single retinal rod outer segments (1995), J. Gen. Physiol., 106, 863-890.
[Horio 1991] Horio, Y.; Murad, F. Purification of guanylyl cyclase from rod outer segments (1991), Biochim. Biophys. Acta, 1133, 81-88.
[Chang 1990] Chang, C.H.; Kohse, K.P.; Chang, B.; Hirata, M.; Jiang, B.; Douglas, J.E.; Murad, F. Characterization of ATP-stimulated guanylate cyclase activation in rat lung membranes (1990), Biochim. Biophys. Acta, 1052, 159-165.
[Waldman 1991] Waldman, S.A.; Leitman, D.C.; Murad, F. Immunoaffinity purification of soluble guanylyl cyclase (1991), Methods Enzymol., 195, 391-396.
[Ramarao 1991] Ramarao, C.S.; Garbers, D.L. Purification of membrane form of guanylyl cyclase (1991), Methods Enzymol., 195, 373-376.
[Borges 2001] Borges, A.; de Villarroel, S.S.; Winand, N.J.; de Becemberg, I.L.; Alfonzo, M.J.; de Alfonzo, R.G. Molecular and biochemical characterization of a CNP-sensitive guanylyl cyclase in bovine tracheal smooth muscle (2001), Am. J. Respir. Cell Mol. Biol., 25, 98-103.
[Vijayachandra 2000] Vijayachandra, K.; Guruprasad, M.; Bhandari, R.; Manjunath, U.H.; Somesh, B.P.; Srinivasan, N.; Suguna, K.; Visweswariah, S.S. Biochemical characterization of the intracellular domain of the human guanylyl cyclase C receptor provides evidence for a catalytically active homotrimer (2000), Biochemistry, 39, 16075-16083.
[Lamothe 2004] Lamothe, M.; Chang, F.J.; Balashova, N.; Shirokov, R.; Beuve, A. Functional Characterization of Nitric Oxide and YC-1 Activation of Soluble Guanylyl Cyclase: Structural Implication for the YC-1 Binding Site? (2004), Biochemistry, 43, 3039-3048.
[Hwang 2003] Hwang, J.Y.; Lange, C.; Helten, A.; Hoeppner-Heitmann, D.; Duda, T.; Sharma, R.K.; Koch, K.W. Regulatory modes of rod outer segment membrane guanylate cyclase differ in catalytic efficiency and Ca2+-sensitivity (2003), Eur. J. Biochem., 270, 3814-3821.
[Roelofs 2002] Roelofs, J.; Van Haastert, P.J.M. Characterization of two unusual guanylyl cyclases from Dictyostelium (2002), J. Biol. Chem., 277, 9167-9174.
[Rambotti 2002] Rambotti, M.G.; Spreca, A.; Giambanco, I.; Sorci, G.; Donato, R. Ultracytochemistry as a tool for the study of the cellular and subcellular localization of membrane-bound guanylate cyclase (GC) activity. Applicability to both receptor-activated and receptor-independent GC activity (2002), Mol. Cell. Biochem., 230, 85-96.
[Veltman 2004] Veltman, D.M.; Bosgraaf, L.; van Haastert, P.J.M. Unusual guanylyl cyclases and cGMP signaling in Dictyostelium discoideum (2004), Vitam. Horm., 69, 95-115.
[Woodard 2006] Woodard, G.E.; Zhao, J.; Rosado, J.A. Different effect of ATP on ANP receptor guanylyl cyclase in spontaneously hypertensive and normotensive rats (2006), Acta Physiol. (Oxf.), 188, 195-206.
[Martin 2007] Martin, F.L.; Supaporn, T.; Chen, H.H.; Sandberg, S.M.; Matsuda, Y.; Jougasaki, M.; Burnett, J.C. Distinct roles for renal particulate and soluble guanylyl cyclases in preserving renal function in experimental acute heart failure (2007), Am. J. Physiol. Regul. Integr. Comp. Physiol., 293, R1580-R1585.
[Duda 2008] Duda, T.; Sharma, R.K. ONE-GC membrane guanylate cyclase, a trimodal odorant signal transducer (2008), Biochem. Biophys. Res. Commun., 367, 440-445.
[Huang 2007] Huang, S.H.; Rio, D.C.; Marletta, M.A. Ligand binding and inhibition of an oxygen-sensitive soluble guanylate cyclase, Gyc-88E, from Drosophila (2007), Biochemistry, 46, 15115-15122.
[Bidmon 2006] Bidmon, H.J.; Mohlberg, H.; Habermann, G.; Buse, E.; Zilles, K.; Behrends, S. Cerebellar localization of the NO-receptive soluble guanylyl cyclase subunits-alpha(2)/beta (1) in non-human primates (2006), Cell Tissue Res., 326, 707-714.
[Mueller 2006] Mueller, D.; Cortes-Dericks, L.; Budnik, L.T.; Brunswig-Spickenheier, B.; Pancratius, M.; Speth, R.C.; Mukhopadhyay, A.K.; Middendorff, R. Homologous and lysophosphatidic acid-induced desensitization of the atrial natriuretic peptide receptor, guanylyl cyclase-A, in MA-10 leydig cells (2006), Endocrinology, 147, 2974-2985.
[Huang 2006] Huang, Y.H.; Wei, C.C.; Su, Y.H.; Wu, B.T.; Ciou, Y.Y.; Tu, C.F.; Cooper, T.G.; Yeung, C.H.; Chu, S.T.; Tsai, M.T.; Yang, R.B. Localization and characterization of an orphan receptor, guanylyl cyclase-G, in mouse testis and sperm (2006), Endocrinology, 147, 4792-4800.
[Karmakar 2006] Karmakar, S.; Ukil, A.; Mukherjee, S.; Das, P.K. Regulation of guanylyl cyclase by intracellular Ca2+ in relation to the infectivity of the protozoan parasite, Leishmania donovani (2006), Int. J. Biochem. Cell Biol., 38, 1277-1289.
[Alfonzo 2006] Alfonzo, M.J.; de Aguilar, E.P.; de Murillo, A.G.; de Villarroel, S.S.; de Alfonzo, R.G.; Borges, A.; de Becemberg, I.L. Characterization of a G protein-coupled guanylyl cyclase-B receptor from bovine tracheal smooth muscle (2006), J. Recept. Signal Transduct. Res., 26, 269-297.
[Hodson 2006] Hodson, C.A.; Ambrogi, I.G.; Scott, R.O.; Mohler, P.J.; Milgram, S.L. Polarized apical sorting of guanylyl cyclase C is specified by a cytosolic signal (2006), Traffic, 7, 456-464.
[Garin-Laflam 2009] Garin-Laflam, M.P.; Steinbrecher, K.A.; Rudolph, J.A.; Mao, J.; Cohen Md, M.B. Activation of guanylate cyclase C signaling pathway protects intestinal epithelial cells from acute radiation-induced apoptosis (2009), Am. J. Physiol. Gastrointest. Liver Physiol., 296, 740-749.
[Rosenzweig 2009] Rosenzweig, D.H.; Nair, K.S.; Levay, K.; Peshenko, I.V.; Crabb, J.W.; Dizhoor, A.M.; Slepak, V.Z. Interaction of retinal guanylate cyclase with the alpha subunit of transducin: potential role in transducin localization (2009), Biochem. J., 417, 803-812.
[Coffey 2008] Coffey, M.J.; Phare, S.M.; Luo, M.; Peters-Golden, M. Guanylyl cyclase and protein kinase G mediate nitric oxide suppression of 5-lipoxygenase metabolism in rat alveolar macrophages (2008), Biochim. Biophys. Acta, 1781, 299-305.
[Raetscho 2009] Raetscho, N.; Scholten, A.; Koch, K.W. Expression profiles of three novel sensory guanylate cyclases and guanylate cyclase-activating proteins in the zebrafish retina (2009), Biochim. Biophys. Acta, 1793, 1110-1114.
[Tian 2008] Tian, X.; Michal, A.M.; Li, P.; Wolfe, H.R.; Waldman, S.A.; Wickstrom, E. STa peptide analogs for probing guanylyl cyclase C (2008), Biopolymers, 90, 713-723.
[Kumar 2009] Kumar, P.; Bolden, G.; Arise, K.K.; Krazit, S.T.; Pandey, K.N. Regulation of natriuretic peptide receptor-A gene expression and stimulation of its guanylate cyclase activity by transcription factor Ets-1 (2009), Biosci. Rep., 29, 57-70.
[Oppermann 2008] Oppermann, M.; Dao, V.T.; Suvorava, T.; Bas, M.; Kojda, G. Effect of oral organic nitrates on expression and activity of vascular soluble guanylyl cyclase (2008), Br. J. Pharmacol., 155, 335-342.
[Sayed 2008] Sayed, N.; Kim, D.D.; Fioramonti, X.; Iwahashi, T.; Duran, W.N.; Beuve, A. Nitroglycerin-induced S-nitrosylation and desensitization of soluble guanylyl cyclase contribute to nitrate tolerance (2008), Circ. Res., 103, 606-614.
[Schreier 2008] Schreier, B.; Boerner, S.; Voelker, K.; Gambaryan, S.; Schaefer, S.C.; Kuhlencordt, P.; Gassner, B.; Kuhn, M. The heart communicates with the endothelium through the guanylyl cyclase-A receptor: acute handling of intravascular volume in response to volume expansion (2008), Endocrinology, 149, 4193-4199.
[Jankowska 2008] Jankowska, A.; Burczy?ska, B.; Duda, T.; Warchol, J.B. Rod outer segment membrane guanylate cyclase type 1 (ROS-GC1) calcium-modulated transduction system in the sperm (2008), Fertil. Steril., 93, 904-912.
[Matsuda 2008] Matsuda, N.M.; Lemos, M.C.; Feitosa, R.L. The effect of guanylate cyclase inhibitors on non-adrenergic and non-cholinergic neurogenic relaxations of the South American opossum lower esophageal sphincter (2008), Fundam. Clin. Pharmacol., 22, 299-304.
[Zheng 2008] Zheng, J.; Nakatsuji, T.; Roer, R.D.; Watson, R.D. Studies of a receptor guanylyl cyclase cloned from Y-organs of the blue crab (Callinectes sapidus), and its possible functional link to ecdysteroidogenesis (2008), Gen. Comp. Endocrinol., 155, 780-788.
[Kuhn 2009] Kuhn, M. Function and dysfunction of mammalian membrane guanylyl cyclase receptors: lessons from genetic mouse models and implications for human diseases (2009), Handb. Exp. Pharmacol., 191, 47-69.
[Ellis 2008] Ellis, D.Z.; Dismuke, W.M.; Chokshi, B.M. Characterization of soluble guanylate cyclase in NO-induced increases in aqueous humor outflow facility and in the trabecular meshwork (2008), Invest. Ophthalmol. Vis. Sci., 50, 1808-1813.
[Lin 2008] Lin, H.; Cheng, C.F.; Hou, H.H.; Lian, W.S.; Chao, Y.C.; Ciou, Y.Y.; Djoko, B.; Tsai, M.T.; Cheng, C.J.; Yang, R.B. Disruption of guanylyl cyclase-G protects against acute renal injury (2008), J. Am. Soc. Nephrol., 19, 339-348.
[Peshenko 2008] Peshenko, I.V.; Olshevskaya, E.V.; Dizhoor, A.M. Binding of guanylyl cyclase activating protein 1 (GCAP1) to retinal guanylyl cyclase (RetGC1). The role of individual EF-hands (2008), J. Biol. Chem., 283, 21747-21757.
[Hartmann 2008] Hartmann, M.; Skryabin, B.V.; Mueller, T.; Gazinski, A.; Schroeter, J.; Gassner, B.; Nikolaev, V.O.; Buenemann, M.; Kuhn, M. Alternative splicing of the guanylyl cyclase-A receptor modulates atrial natriuretic peptide signaling (2008), J. Biol. Chem., 283, 28313-28320.
[Makino 2008] Makino, C.L.; Peshenko, I.V.; Wen, X.H.; Olshevskaya, E.V.; Barrett, R.; Dizhoor, A.M. A role for GCAP2 in regulating the photoresponse. Guanylyl cyclase activation and rod electrophysiology in GUCA1B knock-out mice (2008), J. Biol. Chem., 283, 29135-29143.
[Maron 2009] Maron, B.A.; Zhang, Y.Y.; Handy, D.E.; Beuve, A.; Tang, S.S.; Loscalzo, J.; Leopold, J.A. Aldosterone increases oxidant stress to impair guanylyl cyclase activity by cysteinyl thiol oxidation in vascular smooth muscle cells (2009), J. Biol. Chem., 284, 7665-7672.
[Behnen 2009] Behnen, P.; Scholten, A.; Raetscho, N.; Koch, K.W. The cone-specific calcium sensor guanylate cyclase activating protein 4 from the zebrafish retina (2009), J. Biol. Inorg. Chem., 14, 89-99.
[Snook 2008] Snook, A.E.; Stafford, B.J.; Li, P.; Tan, G.; Huang, L.; Birbe, R.; Schulz, S.; Schnell, M.J.; Thakur, M.; Rothstein, J.L.; Eisenlohr, L.C.; Waldman, S.A. Guanylyl cyclase C-induced immunotherapeutic responses opposing tumor metastases without autoimmunity (2008), J. Natl. Cancer Inst., 100, 950-961.
[Lee 2009] Lee, H.G.; Kim, S.Y.; Kim, d.u..S.; Seo, S.R.; Lee, S.I.; Shin, D.M.; De Smet, P.; Seo, J.T. 1H-[1,2,4]oxadiazolo[4,3-a]quinoxalin-1-one inhibits neurite outgrowth and causes neurite retraction in PC12 cells independently of soluble guanylyl cyclase (2009), J. Neurosci. Res., 87, 269-277.
[Szmidt-Jaworska 2008] Szmidt-Jaworska, A.; Jaworski, K.; Kopcewicz, J. Effect of light on soluble guanylyl cyclase activity in Pharbitis nil seedlings (2008), J. Photochem. Photobiol. B Biol., 93, 9-15.
[Nakachi 2008] Nakachi, M.; Matsumoto, M.; Terry, P.M.; Cerny, R.L.; Moriyama, H. Identification of guanylate cyclases and related signaling proteins in sperm tail from sea stars by mass spectrometry (2008), Mar. Biotechnol., 10, 564-571.
[Punathil 2008] Punathil, T.; Katiyar, S.K. Inhibition of non-small cell lung cancer cell migration by grape seed proanthocyanidins is mediated through the inhibition of nitric oxide, guanylate cyclase, and ERK1/2 (2008), Mol. Carcinog., 48, 232-242.
[Duda 2009] Duda, T.; Bharill, S.; Wojtas, I.; Yadav, P.; Gryczynski, I.; Gryczynski, Z.; Sharma, R.K. Atrial natriuretic factor receptor guanylate cyclase signaling: new ATP-regulated transduction motif (2009), Mol. Cell. Biochem., 324, 39-53.
[Sun 2009] Sun, L.; Wang, H.; Hu, J.; Han, J.; Matsunami, H.; Luo, M. Guanylyl cyclase-D in the olfactory CO2 neurons is activated by bicarbonate (2009), Proc. Natl. Acad. Sci. USA, 106, 2041-2046.
[Lauber 2009] Lauber, T.; Tidten, N.; Matecko, I.; Zeeb, M.; Roesch, P.; Marx, U.C. Design and characterization of a soluble fragment of the extracellular ligand-binding domain of the peptide hormone receptor guanylyl cyclase-C (2009), Protein Eng. Des. Sel., 22, 1-7.
[Mathis 2008] Mathis, K.J.; Emmons, T.L.; Curran, D.F.; Day, J.E.; Tomasselli, A.G. High yield purification of soluble guanylate cyclase from bovine lung (2008), Protein Expr. Purif., 60, 58-63.
[Bartholomew 2008] Bartholomew, J.; Reichart, J.; Mundy, R.; Recktenwald, J.; Keyser, S.; Riddle, M.; Kuruvilla, H. GTP avoidance in Tetrahymena thermophila requires tyrosine kinase activity, intracellular calcium, NOS, and guanylyl cyclase (2008), Purinergic Signal., 4, 171-181.
[Morbidelli 2010] Morbidelli, L.; Pyriochou, A.; Filippi, S.; Vasileiadis, I.; Roussos, C.; Zhou, Z.; Loutrari, H.; Waltenberger, J.; Stoessel, A.; Giannis, A.; Ziche, M.; Papapetropoulos, A. The soluble guanylyl cyclase inhibitor NS-2028 reduces vascular endothelial growth factor-induced angiogenesis and permeability (2010), Am. J. Physiol. Regul. Integr. Comp. Physiol., 298, R824-R832.
[James 2009] James, L.R.; Griffiths, C.H.; Garthwaite, J.; Bellamy, T.C. Inhibition of nitric oxide-activated guanylyl cyclase by calmodulin antagonists (2009), Br. J. Pharmacol., 158, 1454-1464.
[Li 2009] Li, Y.; Saito, Y.; Kuwahara, K.; Rong, X.; Kishimoto, I.; Harada, M.; Adachi, Y.; Nakanishi, M.; Kinoshita, H.; Horiuchi, M.; Murray, M.; Nakao, K. Guanylyl cyclase-A inhibits angiotensin II type 2 receptor-mediated pro-hypertrophic signaling in the heart (2009), Endocrinology, 150, 3759-3765.
[Ribeiro 2010] Ribeiro, M.; Schofield, M.; Kemenes, I.; Benjamin, P.R.; OShea, M.; Korneev, S.A. Atypical guanylyl cyclase from the pond snail Lymnaea stagnalis: cloning, sequence analysis and characterization of expression (2010), Neuroscience, 165, 794-800.
[Haase 2010] Haase, N.; Haase, T.; Kraehling, J.R.; Behrends, S. Direct fusion of subunits of heterodimeric nitric oxide sensitive guanylyl cyclase leads to functional enzymes with preserved biochemical properties: evidence for isoform specific activation by ciguates (2010), Biochem. Pharmacol., 80, 1676-1683.
[Peshenko 2011] Peshenko, I.V.; Olshevskaya, E.V.; Savchenko, A.B.; Karan, S.; Palczewski, K.; Baehr, W.; Dizhoor, A.M. Enzymatic properties and regulation of the native isozymes of retinal membrane guanylyl cyclase (RetGC) from mouse photoreceptors (2011), Biochemistry, 50, 5590-5600.
[Ramanathan 2011] Ramanathan, S.; Mazzalupo, S.; Boitano, S.; Montfort, W.R. Thrombospondin-1 and angiotensin II inhibit soluble guanylyl cyclase through an increase in intracellular calcium concentration (2011), Biochemistry, 50, 7787-7799.
[Shpakov 2010] Shpakov, A.; Derkach, K.; Chistyakova, O.; Pertseva, M. Changes in the functional activity of membrane-bound guanylate cyclase forms in tissues of diabetic rats (2010), Dokl. Biochem. Biophys., 433, 219-222.
[Makino 2011] Makino, R.; Park, S.Y.; Obayashi, E.; Iizuka, T.; Hori, H.; Shiro, Y. Oxygen binding and redox properties of the heme in soluble guanylate cyclase: implications for the mechanism of ligand discrimination (2011), J. Biol. Chem., 286, 15678-15687.
[Kwezi 2011] Kwezi, L.; Ruzvidzo, O.; Wheeler, J.I.; Govender, K.; Iacuone, S.; Thompson, P.E.; Gehring, C.; Irving, H.R. The phytosulfokine (PSK) receptor is capable of guanylate cyclase activity and enabling cyclic GMP-dependent signaling in plants (2011), J. Biol. Chem., 286, 22580-22588.
[Secca 2011] Secca, T.; Sciaccaluga, M.; Marra, A.; Barberini, L.; Bicchierai, M.C. Biochemical activity and multiple locations of particulate guanylate cyclase in Rhyacophila dorsalis acutidens (Insecta: Trichoptera) provide insights into the cGMP signalling pathway in Malpighian tubules (2011), J. Insect Physiol., 57, 521-528.
[Gong 2011] Gong, R.; Ding, C.; Hu, J.; Lu, Y.; Liu, F.; Mann, E.; Xu, F.; Cohen, M.B.; Luo, M. Role for the membrane receptor guanylyl cyclase-C in attention deficiency and hyperactive behavior (2011), Science, 333, 1642-1646.
[Arshad 2013] Arshad, N.; Ballal, S.; Visweswariah, S.S. Site-specific N-linked glycosylation of receptor guanylyl cyclase C regulates ligand binding, ligand-mediated activation and interaction with vesicular integral membrane protein 36, VIP36 (2013), J. Biol. Chem., 288, 3907-3917.
[Yang 2016] Yang, S.; Zhang, J.; Ji, K.; Jiao, D.; Fan, R.; Dong, C. Characterization and expression of soluble guanylate cyclase in skins and melanocytes of sheep (2016), Acta Histochem., 118, 219-224 .
[Soemmer 2018] Soemmer, A.; Sandner, P.; Behrends, S. BAY 60-2770 activates two isoforms of nitric oxide sensitive guanylyl cyclase Evidence for stable insertion of activator drugs (2018), Biochem. Pharmacol., 147, 10-20 .
[Dickey 2016] Dickey, D.M.; Edmund, A.B.; Otto, N.M.; Chaffee, T.S.; Robinson, J.W.; Potter, L.R. Catalytically active guanylyl cyclase B requires endoplasmic reticulum-mediated glycosylation, and mutations that inhibit this process cause dwarfism (2016), J. Biol. Chem., 291, 11385-11393 .
[Scheib 2018] Scheib, U.; Broser, M.; Constantin, O.M.; Yang, S.; Gao, S.; Mukherjee, S.; Stehfest, K.; Nagel, G.; Gee, C.E.; Hegemann, P5 Rhodopsin-cyclases for photocontrol of cGMP/cAMP and 2.3 A structure of the adenylyl cyclase domain (2018), Nat. Commun., 9, 2046 .
[Cortese-Krott 2018] Cortese-Krott, M.M.; Mergia, E.; Kramer, C.M.; Lueckstaedt, W.; Yang, J.; Wolff, G.; Panknin, C.; Bracht, T.; Sitek, B.; Pernow, J.; Stasch, J.P.; Feelisch, M.; Koesling, D.; Kelm, M. Identification of a soluble guanylate cyclase in RBCs preserved activity in patients with coronary artery disease (2018), Redox Biol., 14, 328-337 .
[Stuehr 2021] Stuehr, D.J.; Misra, S.; Dai, Y.; Ghosh, A. Maturation, inactivation, and recovery mechanisms of soluble guanylyl cyclase (2021), J. Biol. Chem., 296, 100336.